One subsystem of Pseudomonas aeruginosa UCBPP-PA14 (BioModels MODEL2106110001), a genome-scale metabolic model of Pseudomonas aeruginosa UCBPP-PA14: 2 reactions and 6 genes.

1. 2-deoxy-D-gluconate 3-dehydrogenase, EC 1.1.1.125
   NAD + 2-Deoxy-D-gluconate <=> NADH + H+ + 3-Dehydro-2-deoxy-D-gluconate  (cytosol)
   Genes: PA14_26650 or PA14_10890 or PA14_11130 or rhlG

2. Xylulokinase, EC 2.7.1.17
   ATP + D-Lyxulose <=> ADP + D-Xylulose5-phosphate  (cytosol)
   Genes: PA14_24960 or mtlY

Subsystem: Pentose and glucuronate interconversions